Role of DMP1 and its future in lung cancer diagnostics
Role of DMP1 and its future in lung cancer diagnostics. Takayuki Sugiyama, et al. Expert Rev Mol Diagn. ;8(4):435-447. PMC3749846, Figure 3

p19Arf is induced by potentially oncogenic signals stemming from overexpression of oncogenes such as c-Myc, E2F1 and activated Ras (1). This Arf induction quenches inappropriate mitogenic signaling by diverting incipient cancer cells to undergo p53-dependent and -independent growth arrest or cell death. Dmp1 is unique in that it directly binds and activates the Arf promoter and induces cell cycle arrest in an Arf-dependent fashion (2). Both Dmp1-null and heterozygous mice show hypersensitivity to develop tumors in response to carcinogen DMBA and γ-irradiation. This phenotype could be explained by the inactivation of the Arf–Mdm2–p53 pathway in the absence of the functional Dmp1 protein, although it is possible that Dmp1 has other targets than Arf. D-type cyclins inhibit Dmp1’s transcriptional activity in a CDK-independent fashion when E2Fs do not bind to the same promoter; however, D-cyclins cooperate with Dmp1 to activate the Arf promoter (3). The Dmp1 promoter is efficiently activated by the oncogenic Ras–Raf–MEK–ERK–Jun pathway (4), but is repressed by overexpressed c-Myc, E2Fs and by physiological mitogenic signaling (5) [,]. Our study shows that the induction of Arf by oncogenic Ras is dependent on Dmp1 []. The Dmp1–Arf pathway is inhibited by NF-κB proteins in response to genotoxic stress signaling. Both Mdm2 and Hdm2 are direct targets of p53 (6), and both human and murine Arf promoters are repressed by p53 (7) [–]. It was reported that the Hdm2 promoter is also responsive to oncogenic Ras signaling (8), which can antagonize the Arf induction by the Dmp1 pathway. However, the Arf induction by Ras eventually overrides the Mdm2 activity in normal cells, which undergo p53-dependent cell cycle arrest. AF: Assembly factor.

Automatic matches of the figure's words to Homo sapiens gene names (unchecked): CDK4, MYC, CCND1, JUN, DMP1
